Reaction: D-glucose + (Z)-(indol-3-yl)-N-(sulfonatooxy)methanimidothioate + H(+) = (Z)-glucobrassicin + H2O
Mass and charge balanced.
Compounds:
- D-glucose (MNXM1364061; chebi:4167), C6H12O6, charge 0, SMILES OC[C@H]1OC(O)[C@H](O)[C@@H](O)[C@@H]1O
- (Z)-(indol-3-yl)-N-(sulfonatooxy)methanimidothioate (MNXM1372488; chebi:195189), C10H8N2O4S2, charge -2, SMILES O=S(=O)([O-])O/N=C(\[S-])CC1=CNC2=C1C=CC=C2
- H(+) (MNXM1; mnx:PROTON), H, charge 1, SMILES [H+]
- (Z)-glucobrassicin (MNXM1370102; chebi:187898), C16H19N2O9S2, charge -1, SMILES O=S(=O)([O-])O/N=C(/CC1=CNC2=CC=CC=C12)S[C@@H]1O[C@H](CO)[C@@H](O)[C@H](O)[C@H]1O
- H2O (WATER; mnx:WATER), H2O, charge 0, SMILES [H]O[H]

The same reaction in each source database:
- MetaCyc: glucobrassicin + H2O => (indol-3-yl)-N-(sulfonatooxy)methanimidothioate + D-glucopyranose + H+

Names: thioglucosidase
EC numbers: 3.2.1.147 (thioglucosidase)
Source identifiers: MetaCyc RXN-1444
MetaNetX MNXR196781
